Pathway figure: Gold complex auranofin: new perspectives for cancer therapy
Paper: The gold complex auranofin: new perspectives for cancer therapy. Farah H. Abdalbari, et al. Discov Oncol. 2021 Dec;12:42. PMC8777575, F3
Possible Homo sapiens genes, matched automatically to the figure's text: APC, BAX, HMGB1
Possible Mus musculus genes, matched automatically to the figure's text: Apc, Bax, Hmgb1

Caption: Targeting cancer cells with a combination of auranofin (AUR) and a platinum agent in the context of the tumor microenvironment. AUR and platinum agents inhibit the function of TrxR, inducing an overproduction of reactive oxygen species (ROS), mitochondrial permeability, and DNA damage, resulting in cancer cell death. Accumulation of intracellular ROS induces ER stress, activation of PERK and caspase-8, and the upregulation of pro-apoptotic proteins BAX and BAK, further potentiating cell death. This pathway triggers the release of danger or damage associated molecular patterns (DAMPs) such as calreticulin (ecto-CRT), high mobility group box 1 (HMGB1) protein and ATP into the tumor microenvironment where they collectively activate antigen presenting cells (APCs). Mature APCs migrate into the lymph nodes and present tumor antigens to immature T cells, which develop into CD8+T cells with anti-cancer cytotoxic activity. The inhibition of the interaction between PD-1 on T cells and PD-L1 on cancer cells prevents the neutralization of T cells by cancer cells, maintaining T cell cytotoxicity and favoring tumor cell death. This release of DAMPs into the tumor microenvironment via ER stress and the consequent activation of T cells is known as immunogenic cell death or ICD
